Organism: Homo sapiens

Receptors in cell-cell communication lists:
TLR4 (Toll-like receptor 4): listed by CellTalkDB, ConnectomeDB2025, LIANA consensus, LRdb, OmniPath ligrecextra; inferred from the human pair; PMID 24833748
AGER (Advanced glycation end product-specific receptor): listed by CellTalkDB, ConnectomeDB2025, LIANA consensus; PMID 20192808, 29444082
RYR1 (Ryanodine receptor 1): listed by CellTalkDB, LIANA consensus; PMID 18650434
RYR2 (Ryanodine receptor 2): listed by CellTalkDB, LIANA consensus; PMID 22728873
TRPM3 (Transient receptor potential cation channel subfamily M member 3): listed by CellTalkDB, LIANA consensus; PMID 22451665

Ligand: S100A1
Protein name: Protein S100-A1